Reaction: H2O + Cellotriose <-> D-Glucose + Cellobiose (SABIO-RK)

Hordeum vulgare: beta-mannosidase (EC 3.2.1.25), B5A496. Source: Rice family GH1 glycoside hydrolases with beta-D-glucosidase and beta-D-mannosidase activities (PMID 19766588).
  - H2O + Cellotriose => D-Glucose + Cellobiose; tissue germ; rate law Michaelis-Menten; recombinant; pH 4, 30 °C; Km(Cellotriose) 0.00074 ± 6e-05 M, concentration(unknown compound) 2e-08 to 1e-07 M, kcat/Km(Cellotriose) 3450 ± 80 M^-1 s^-1, kcat 3 ± 0.4 s^-1, concentration(Cellotriose) 0.0001 to 0.09 M
Hordeum vulgare: glucan 1,4-beta-glucosidase (EC 3.2.1.74).
  - H2O + Cellotriose => Cellobiose + D-Glucose; rate law Michaelis-Menten; pH 5, 37 °C; Km(Cellotriose) 0.00097 ± 6e-05 M, kcat/Km(Cellotriose) 2010 ± 10 M^-1 s^-1, kcat 1.95 ± 0.12 s^-1
Oryza sativa: beta-glucosidase (EC 3.2.1.21).
  - H2O + Cellotriose => Cellobiose + D-Glucose; rate law Michaelis-Menten; recombinant; pH 5, 30 °C; Km(Cellotriose) 0.00022 ± 2e-05 M, kcat/Km(Cellotriose) 1.07e+04 M^-1 s^-1, kcat 2.35 ± 0.29 s^-1
Oryza sativa: beta-glucosidase (EC 3.2.1.21), BGLU26 (A3BMZ5). Source: Rice family GH1 glycoside hydrolases with beta-D-glucosidase and beta-D-mannosidase activities (PMID 19766588).
  - H2O + Cellotriose => D-Glucose + Cellobiose; tissue seedling; rate law Michaelis-Menten; recombinant; pH 4.5, 40 °C; concentration(Cellotriose) 0.0001 to 0.09 M, kcat 0.67 ± 0.03 s^-1, concentration(unknown compound) 2e-08 to 1e-07 M, Km(Cellotriose) 0.00052 ± 5e-05 M, kcat/Km(Cellotriose) 1270 ± 30 M^-1 s^-1
Oryza sativa: beta-glucosidase (EC 3.2.1.21), BGLU7 (Q75I93). Source: Beta-glucosidase, exo-beta-glucanase and pyridoxine transglucosylase activities of rice BGlu1 (PMID 14692878).
  - H2O + Cellotriose => D-Glucose + Cellobiose; rate law Michaelis-Menten; recombinant; pH 5, 30 °C; Km(Cellotriose) 0.00072 ± 2e-05 M, kcat 18.13 ± 0.35 s^-1, kcat/Km(Cellotriose) 2.54e+04 ± 400 M^-1 s^-1
Oryza sativa: beta-glucosidase (EC 3.2.1.21), BGLU7 (Q75I93). Source: Structural insights into rice BGlu1 beta-glucosidase oligosaccharide hydrolysis and transglycosylation (PMID 18308333).
  - H2O + Cellotriose => Cellobiose + D-Glucose
  - H2O + Cellotriose => D-Glucose + Cellobiose
  values for wildtype, pH 5.0, 30.0 °C: Km(Cellotriose) 0.00022 M, kcat(Cellotriose) 2.35 s^-1, kcat/Km(Cellotriose) 1.07e+04 M^-1 s^-1
  values for mutant L442R, pH 5.0, 30.0 °C: Km(Cellotriose) 0.00023 M, kcat(Cellotriose) 2.58 s^-1, kcat/Km(Cellotriose) 1.12e+04 M^-1 s^-1
  values for mutant N190H, pH 5.0, 30.0 °C: Km(Cellotriose) 0.00016 M, kcat(Cellotriose) 3.05 s^-1, kcat/Km(Cellotriose) 1.91e+04 M^-1 s^-1
  values for mutant I179V, pH 5.0, 30.0 °C: Km(Cellotriose) 0.00108 M, kcat(Cellotriose) 3.3 s^-1, kcat/Km(Cellotriose) 3060 M^-1 s^-1
  values for mutant N245V, pH 5.0, 30.0 °C: Km(Cellotriose) 0.00925 M, kcat(Cellotriose) 6.58 s^-1, kcat/Km(Cellotriose) 710 M^-1 s^-1
Oryza sativa: beta-glucosidase (EC 3.2.1.21), BGLU8 (Q75I94). Source: Rice family GH1 glycoside hydrolases with beta-D-glucosidase and beta-D-mannosidase activities (PMID 19766588).
  - H2O + Cellotriose => Cellobiose + D-Glucose; tissue seedling; rate law Michaelis-Menten; recombinant; pH 5, 30 °C; Km(Cellotriose) 0.00056 ± 1e-05 M, concentration(unknown compound) 2e-08 to 1e-07 M, kcat 6.08 ± 0.08 s^-1, concentration(Cellotriose) 0.0001 to 0.09 M, kcat/Km(Cellotriose) 1.1e+04 ± 2000 M^-1 s^-1
Thermotoga neapolitana: glucan 1,4-beta-glucosidase (EC 3.2.1.74), gghA (B9K7M5). Source: Cloning and characterization of the glucooligosaccharide catabolic pathway beta-glucan glucohydrolase and cellobiose phosphorylase in the marine hyperthermophile Thermotoga neapolitana (PMID 10960102).
  - H2O + Cellotriose => Cellobiose + D-Glucose; rate law Michaelis-Menten; recombinant; pH 7.2, 75 °C; Km(Cellotriose) 0.00455 M, concentration(Cellotriose) 0.002 to 0.04 M, kcat/Km(Cellotriose) 7.598e+04 M^-1 s^-1, kcat 345.7 s^-1